Candidate Homo sapiens genes, from OCR of the figure and alias matching: CDC25A, APAF1, CDK2

Caption: . A proposed model explaining the molecular pathway through which PIM-2 exerts G1-arrest and promotes apoptosis.
Paper: Activation of Cell Cycle Arrest and Apoptosis by the Proto-Oncogene Pim-2. Daphna Levy, et al. PLoS One. 2012;7(4):e34736. PMC3323563, F8
Pathway figure: Activation of Cell Cycle Arrest and Apoptosis by the Proto-Oncogene Pim-2
